# GPX1, glutathione peroxidase 1 (Macaca mulatta)

Lipid-related gene in the LIPID MAPS Proteome Database (LMP014187). Gene ID 706732.

Alternate names: glutathione peroxidase 1;
Map Location: chromosome:2